Pathway figure: RNA sequencing analyses reveal differentially expressed genes and pathways as Notch2 targets in B-cell lymphoma
Paper: RNA sequencing analyses reveal differentially expressed genes and pathways as Notch2 targets in B-cell lymphoma. Ashok Arasu, et al. Oncotarget. 2020 Dec 1;11(48):4527-4540. PMC7721612, F9
Possible Homo sapiens genes, matched automatically to the figure's text: LTA, TRAF2, CSF2RB, DUSP1, TNF, RPTOR, HSF1, MTOR, NFKBIA, PIK3CA, PIK3R3, HSP90AA1, PPP3CC, ELMO1, FYN, BCR, SH2D2A, JUN, NCK2, ABI1, FOS, NCF2, PPP3CA, NFATC1, SRC, FZD2, NLK

Caption: Gene regulatory network analysis for DEGs upon Notch2 knockdown were predicted by Pathreg algorithm and visualized in Cytoscape v2.8.2. Predicted pathways are depicted as rounded rectangle, where shades in red correspond to upregulated genes and shades in green correspond to downregulated genes.
